Organism: Escherichia coli
Category: Protein

Summary
The maltodextrins and maltose transport operon consist of the genes malE, malF, malG. This operon's transcription is activated by Fis DNA-binding transcriptional dual regulator)binding to either 52 or -116. Transcription can also be activated by MalT-Maltotriose-ATP DNA-binding transcriptional activator binding to -41.5, -51.5, -197.5, -207.5, or -231.5. Transcription can also be activated by CRP-cAMP DNA-binding transcriptional dual regulator binding to -76.5, -105.5, -139.5, or -171.5. The repression of transcription of this operon regulated by CreB-Phosphorylated DNA-binding transcriptional regulator binding to 18.5

Reactions
1. 2 DNA-binding protein Fis (fis) => 2 DNA-binding protein Fis (fis) (the change is not specified)
2. RNA polymerase sigma 70 (rpoC, rpoB, rpoA, rpoD) => RNA polymerase sigma 70 (rpoC, rpoB, rpoA, rpoD) (the change is not specified)
3. RNA polymerase sigma 70 (rpoC, rpoB, rpoA, rpoD) => Promoter + RNA polymerase sigma 70 (rpoC, rpoB, rpoA, rpoD)

Proteins
DNA-directed RNA polymerase subunit beta (rpoB, P0A8V2); DNA-directed RNA polymerase subunit beta' (rpoC, P0A8T7); DNA-binding protein Fis (fis, P0A6R3); RNA polymerase, sigma 70 (sigma D) factor (rpoD, P00579); DNA-directed RNA polymerase subunit alpha (rpoA, P0A7Z4)

Pathway: Operon: Maltodextrins and Maltose Transport III (SMP0002250, PW002318)